Endogenous sterols
Signed pathway graph from Reactome. Organism: Homo sapiens.

H+ activates or gives rise to (+) Corticosterone; Pregnenolone; Isohexanal; 7alpha-Hydroxycholesterol; cortisol; DOC; 7alpha,25-dihydroxycholesterol; 27-Hydroxycholesterol; Formate; Estrone; (24S)-7alpha,24-dihydroxycholesterol; ChEBI:28750; (24S)-24-hydroxycholesterol; H2O; TPN
O2 activates or gives rise to (+) Corticosterone; Pregnenolone; Isohexanal; 7alpha-Hydroxycholesterol; cortisol; DOC; 7alpha,25-dihydroxycholesterol; 27-Hydroxycholesterol; Formate; Estrone; (24S)-7alpha,24-dihydroxycholesterol; ChEBI:28750; (24S)-24-hydroxycholesterol; H2O; TPN
TPNH activates or gives rise to (+) Corticosterone; Pregnenolone; Isohexanal; 7alpha-Hydroxycholesterol; cortisol; DOC; 7alpha,25-dihydroxycholesterol; 27-Hydroxycholesterol; Formate; Estrone; (24S)-7alpha,24-dihydroxycholesterol; ChEBI:28750; (24S)-24-hydroxycholesterol; H2O; TPN
Cholesterol activates or gives rise to (+) 7alpha-Hydroxycholesterol; 27-Hydroxycholesterol; (24S)-24-hydroxycholesterol; H2O; TPN
(24S)-24-hydroxycholesterol activates or gives rise to (+) TPN; H2O; (24S)-7alpha,24-dihydroxycholesterol
20alpha,22beta-Dihydroxycholesterol activates or gives rise to (+) TPN; Pregnenolone; Isohexanal; H2O
Pregnenolone activates or gives rise to (+) H2O; TPN; ChEBI:28750
Androstenedione activates or gives rise to (+) H2O; Formate; Estrone; TPN
11-Deoxycortisol activates or gives rise to (+) H2O; TPN; cortisol
25-hydroxycholesterol activates or gives rise to (+) 7alpha,25-dihydroxycholesterol; TPN; H2O
Lanosterol activates or gives rise to (+) H2O; TPN; Formate
Progesterone activates or gives rise to (+) H2O; DOC; TPN
DOC activates or gives rise to (+) H2O; TPN; Corticosterone
Estradiol activates or gives rise to (+) H2O; TPN
CYP11A1 activates or gives rise to (+) H2O
CYP11B2 activates or gives rise to (+) Corticosterone
CYP17A1 activates or gives rise to (+) ChEBI:28750
CYP19A1 activates or gives rise to (+) TPN
CYP1B1 activates or gives rise to (+) TPN
CYP27A1 activates or gives rise to (+) H2O
CYP39A1 activates or gives rise to (+) (24S)-7alpha,24-dihydroxycholesterol
CYP46A1 activates or gives rise to (+) TPN
CYP51A1 activates or gives rise to (+) Formate
CYP7A1 activates or gives rise to (+) H2O
CYP7B1 activates or gives rise to (+) H2O
UniProt:P08686 CYP21A2 activates or gives rise to (+) TPN
UniProt:P15538 CYP11B1 subunit 25 503 25-503 activates or gives rise to (+) cortisol

Genes (13): CYP11A1, CYP11B1, CYP11B2, CYP17A1, CYP19A1, CYP1B1, CYP21A2, CYP27A1, CYP39A1, CYP46A1, CYP51A1, CYP7A1, CYP7B1